Left side:
- a fatty acid [fatty acid anion] (outside): CHEBI:28868; formula CO2R, charge -1; SMILES *C(=O)[O-]
- ATP [ATP(4−)] (inside): CHEBI:30616; formula C10H12N5O13P3, charge -4; SMILES Nc1ncnc2c1ncn2[C@@H]1O[C@H](COP(=O)([O-])OP(=O)([O-])OP(=O)([O-])[O-])[C@@H](O)[C@H]1O
- CoA [coenzyme A(4−)] (inside): CHEBI:57287; formula C21H32N7O16P3S, charge -4; SMILES CC(C)(COP(=O)([O-])OP(=O)([O-])OC[C@H]1O[C@@H](n2cnc3c(N)ncnc32)[C@H](O)[C@@H]1OP(=O)([O-])[O-])[C@@H](O)C(=O)NCCC(=O)NCCS
- H(+) [hydron] (outside): CHEBI:15378; formula H, charge 1; SMILES [H+]
Right side:
- a fatty acyl-CoA [fatty acyl-CoA(4−)] (inside): CHEBI:77636; formula C22H31N7O17P3SR, charge -4; SMILES *C(=O)SCCNC(=O)CCNC(=O)[C@H](O)C(C)(C)COP(=O)([O-])OP(=O)([O-])OC[C@H]1O[C@@H](n2cnc3c(N)ncnc32)[C@H](O)[C@@H]1OP(=O)([O-])[O-]
- AMP [adenosine 5'-monophosphate(2−)] (inside): CHEBI:456215; formula C10H12N5O7P, charge -2; SMILES Nc1ncnc2c1ncn2[C@@H]1O[C@H](COP(=O)([O-])[O-])[C@@H](O)[C@H]1O
- diphosphate [diphosphate(3−)] (inside): CHEBI:33019; formula HO7P2, charge -3; SMILES O=P([O-])([O-])OP(=O)([O-])O
- H(+) [hydron] (inside): CHEBI:15378; formula H, charge 1; SMILES [H+]
Reaction SMILES (left to right): *C(=O)[O-].NC1=NC=NC2=C1N=CN2[C@@H]1O[C@H](COP(=O)([O-])OP(=O)([O-])OP(=O)([O-])[O-])[C@@H](O)[C@H]1O.CC(C)(COP(=O)([O-])OP(=O)([O-])OC[C@H]1O[C@@H](N2C=NC3=C2N=CN=C3N)[C@H](O)[C@@H]1OP(=O)([O-])[O-])[C@@H](O)C(=O)NCCC(=O)NCCS.[H+]>>*C(=O)SCCNC(=O)CCNC(=O)[C@H](O)C(C)(C)COP(=O)([O-])OP(=O)([O-])OC[C@H]1O[C@@H](N2C=NC3=C2N=CN=C3N)[C@H](O)[C@@H]1OP(=O)([O-])[O-].NC1=NC=NC2=C1N=CN2[C@@H]1O[C@H](COP(=O)([O-])[O-])[C@@H](O)[C@H]1O.O=P([O-])([O-])OP(=O)([O-])O.[H+]
Status: approved, transport across a membrane, chemically balanced.

Literature: PMID:8206942, PMID:12034706, PMID:12966144

These participants make up RHEA:51580: a fatty acid(out) + ATP(in) + CoA(in) + H(+)(out) = a fatty acyl-CoA(in) + AMP(in) + diphosphate(in) + H(+)(in)
General form of 13 reaction(s):
- hexadecanoate(out) + ATP(in) + CoA(in) + H(+)(out) = hexadecanoyl-CoA(in) + AMP(in) + diphosphate(in) + H(+)(in) (RHEA:51716)
- octadecanoate(out) + ATP(in) + CoA(in) + H(+)(out) = octadecanoyl-CoA(in) + AMP(in) + diphosphate(in) + H(+)(in) (RHEA:51720)
- (9Z)-octadecenoate(out) + ATP(in) + CoA(in) + H(+)(out) = (9Z)-octadecenoyl-CoA(in) + AMP(in) + diphosphate(in) + H(+)(in) (RHEA:51808)
- tetradecanoate(out) + ATP(in) + CoA(in) + H(+)(out) = tetradecanoyl-CoA(in) + AMP(in) + diphosphate(in) + H(+)(in) (RHEA:51812)
- dodecanoate(out) + ATP(in) + CoA(in) + H(+)(out) = dodecanoyl-CoA(in) + AMP(in) + diphosphate(in) + H(+)(in) (RHEA:51816)
- decanoate(out) + ATP(in) + CoA(in) + H(+)(out) = decanoyl-CoA(in) + AMP(in) + diphosphate(in) + H(+)(in) (RHEA:51820)
- octanoate(out) + ATP(in) + CoA(in) + H(+)(out) = octanoyl-CoA(in) + AMP(in) + diphosphate(in) + H(+)(in) (RHEA:51824)
- docosanoate(out) + ATP(in) + CoA(in) + H(+)(out) = docosanoyl-CoA(in) + AMP(in) + diphosphate(in) + H(+)(in) (RHEA:51828)
- tetracosanoate(out) + ATP(in) + CoA(in) + H(+)(out) = tetracosanoyl-CoA(in) + AMP(in) + diphosphate(in) + H(+)(in) (RHEA:51832)
- (9Z)-tetradecenoate(out) + ATP(in) + CoA(in) + H(+)(out) = (9Z)-tetradecenoyl-CoA(in) + AMP(in) + diphosphate(in) + H(+)(in) (RHEA:51836)
- (9Z)-hexadecenoate(out) + ATP(in) + CoA(in) + H(+)(out) = (9Z)-hexadecenoyl-CoA(in) + AMP(in) + diphosphate(in) + H(+)(in) (RHEA:51844)
- (9Z,12Z)-octadecadienoate(out) + ATP(in) + CoA(in) + H(+)(out) = (9Z,12Z)-octadecadienoyl-CoA(in) + AMP(in) + diphosphate(in) + H(+)(in) (RHEA:51852)
- (E)-hexadec-2-enoate(out) + ATP(in) + CoA(in) + H(+)(out) = (2E)-hexadecenoyl-CoA(in) + AMP(in) + diphosphate(in) + H(+)(in) (RHEA:51856)
